Pathway figure: Mechanisms proposed for the NETosis in response to Aspergillus fumigatus
Paper: Neutrophil and Eosinophil DNA Extracellular Trap Formation: Lessons From Pathogenic Fungi. Juliana da Costa Silva, et al. Front Microbiol. 2021;12:634043. PMC7929991, F2
Candidate Homo sapiens genes, from OCR of the figure and alias matching: PNMA1, SRC, SYK

Caption: Mechanisms proposed for the NETosis in response to Aspergillus fumigatus. (A) Recognition of A. fumigatus triggers NETosis by a Mac-1/Src kinase/Syk and class I PI3Kδ mechanism, inducing a NET-releasing pathway that requires ROS generation by the NADPH oxidase but occurs independently of the PAD4-mediated histone citrullination (). (B) A. fumigatus extracts, as well as β-glucans, induce NETosis through a Mac-1 and PAD4-dependent mechanism (). (C) A. fumigatus opsonized hyphae promote NETosis through a NADPH oxidase-independent pathway ().
